Signalling family: VEGF
Organism: Homo sapiens
Source: Raredon 2019

Ligand -> receptor pairs (+ joins subunits):
PGF -> FLT1
PGF -> NRP1
VEGFA -> FLT1
VEGFA -> KDR
VEGFA -> NRP1
VEGFA -> NRP2
VEGFB -> FLT1
VEGFB -> NRP1
VEGFC -> KDR
VEGFC -> NRP2

Ligand-side genes: PGF (Placenta growth factor); VEGFA (Vascular endothelial growth factor A, long form); VEGFB (Vascular endothelial growth factor B); VEGFC (Vascular endothelial growth factor C)
Receptor genes: FLT1 (Vascular endothelial growth factor receptor 1); KDR (Vascular endothelial growth factor receptor 2); NRP1 (Neuropilin-1); NRP2 (Neuropilin-2)